A human disease entry

## Pathogens
- Staphylococcus aureus

The disease described above: Vancomycin-resistant Staphylococcal aureus (VRSA) infection
KEGG disease H00331
Category: Bacterial infectious disease

Vancomycin-resistant Staphylococcus aureus (VRSA) represents strains of S. aureus that have ability of resistance to the glycopeptide antibiotic vancomycin. S. aureus is the most common cause of nosocomial infections. The glycopeptides-notably vancomycin-have traditionally been the mainstay of treatment of methicillin-resistant S. aureus (MRSA) but overuse has led to the emergence of vancomycin-intermediate and vancomycin-resistant S. aureus (VISA and VRSA, respectively). Limited treatment options make resistant S. aureus infections particularly difficult and costly to treat, especially in areas of poor antibiotic penetration, such as joint spaces and the central nervous system. A gene known as vanA is a major determinant, which is transferable and can be acquired by sensitive bacteria from resistant organisms.

## Disease pathway maps
- Staphylococcus aureus infection (hsa05150)

## Classification
- Human diseases in ICD-11 classification > 21 Symptoms, signs or clinical findings, not elsewhere classified > General symptoms, signs or clinical findings > Finding of microorganism resistant to antimicrobial drugs > MG51  Finding of gram positive bacteria resistant to antimicrobial drugs
- Genome-based classification of infectious diseases > Bacterial infections > Infections caused by Gram-positive bacteria
- Infectious diseases by law in Japan [br08406.html]

## Cross-references
- ICD-11: MG51.01
- MeSH: D013203

## References
- Hiramatsu K. Vancomycin-resistant Staphylococcus aureus: a new model of antibiotic resistance. Lancet Infect Dis 1:147-55 (2001) doi:10.1016/S1473-3099(01)00091-3
- Todd B. Beyond MRSA: VISA and VRSA: what will ward off these pathogens in health care facilities? Am J Nurs 106:28-30 (2006) doi:10.1097/00000446-200604000-00021
- Appelbaum PC. The emergence of vancomycin-intermediate and vancomycin-resistant Staphylococcus aureus. Clin Microbiol Infect 12 Suppl 1:16-23 (2006) doi:10.1111/j.1469-0691.2006.01344.x
